Relations of Homo sapiens GALNT10 in HumanCyc, through Pathway Commons
The pairs below are inferred automatically from reactions and complexes. Any citations are for those, not for the pair itself.

GALNT10 catalyses a step that follows the step catalysed by CDC14A; CDC14B; CDC14C; CDKN3; CHP1; CTDNEP1; CTDP1; CTDSP1; CTDSP2; DUSP1; DUSP10; DUSP12; DUSP13A; DUSP13B; DUSP14; DUSP15; DUSP16; DUSP18; DUSP19; DUSP2; DUSP21; DUSP22; DUSP23; DUSP26; DUSP28.
GALNT10 catalyses a step that follows the step catalysed by DUSP29; DUSP3; DUSP4; DUSP5; DUSP6; DUSP7; DUSP8; DUSP9; EPM2A; GALE [PMID 15175331]; ILKAP; OGA [PMID 11788610]; PHLPP1; PHLPP2; PPEF1; PPEF2; PPM1A; PPM1B; PPM1D; PPM1E; PPM1F; PPM1G; PPM1H; PPM1J; PPM1K.
GALNT10 catalyses a step that follows the step catalysed by PPM1L; PPM1M; PPM1N; PPP1CA; PPP1CC; PPP1R10; PPP1R1C; PPP1R2C; PPP1R2P1; PPP1R3B; PPP1R3C; PPP1R3D; PPP1R7; PPP2CA; PPP2R1A; PPP2R5C; PPP3CA; PPP3CB; PPP3CC; PPP3R2; PPP4C; PPP4R1L; PPP4R2; PPP5C; PPP6C.
GALNT10 catalyses a step that follows the step catalysed by PPTC7; PTEN [PMID 9256433]; PTPMT1; SSH1; SSH2; SSH3; SSU72; UBLCP1; UGT2A1.
GALNT10 catalyses a step that precedes the step catalysed by NME1 [PMID 9924799]; NME2 [PMID 9924799]; NME2P1; NME3; NME4 [PMID 9098850]; NME5; NME6; NME7; RRM1 [PMID 16376858]; RRM2 [PMID 16376858]; RRM2B.
GALNT10 controls consumption of UDP-N-acetyl-alpha-D-galactosamine(2-).
GALNT10 controls production of UDP(3-) [PMID 9295285, 9394011, 22183981].